Straboviridae NAD--protein ADP-ribosyltransferase ModB
KEGG ortholog K26035
Symbol: modB
EC: 2.4.2.31

[Functional classification]
* KEGG Orthology (KO) > Brite Hierarchies > Viral protein families > Viral proteins
* Enzymes > 2. Transferases > 2.4  Glycosyltransferases > 2.4.2  Pentosyltransferases > 2.4.2.31  NAD+---protein-arginine ADP-ribosyltransferase
* Viral proteins > dsDNA viruses (phages) > Escherichia phage

[Cross-references]
* GO: 0106274

[References]
* Frazier MW and Mosig G. The bacteriophage T4 gene mrh whose product inhibits late T4 gene expression in an Escherichia coli rpoH (sigma 32) mutant. Gene 88:7-14 (1990) PMID:1692800
* Tiemann B et al. ModA and ModB, two ADP-ribosyltransferases encoded by bacteriophage T4: catalytic properties and mutation analysis. J Bacteriol 186:7262-72 (2004) doi:10.1128/JB.186.21.7262-7272.2004
